iCstr1197FB23 (BioModels MODEL2304270003): Biosynthesis of type II polyketide products
Organism: Corynebacterium striatum
1 reaction and 2 genes.

1. FMN reductase (FMNRx), EC 1.5.1.-, 1.5.1.36, 1.5.1.39, 1.5.1.41, 1.5.1.42
   FMN C17H19N4O9P + NADH -> Reduced FMN + NAD+ + H+  (default)
   Genes: I6J27_08860 or I6J27_02605